A KEGG ortholog group

## Reactions catalysed
Acetyl-CoA + Co(I) corrinoid protein + H+ <=> CO + Methyl-Co(III) corrinoid protein + CoA (R08433)
Tetrahydrofolate + Acetyl-CoA <=> 5-Methyltetrahydrofolate + CoA + CO (R10243)

## Pathways
Carbon fixation pathways in prokaryotes (map00720)
Metabolic pathways (map01100)
Microbial metabolism in diverse environments (map01120)
Carbon metabolism (map01200)

## Modules
Reductive acetyl-CoA pathway (Wood-Ljungdahl pathway) (M00377)

## Functional classification
Enzymes > 2. Transferases > 2.3  Acyltransferases > 2.3.1  Transferring groups other than aminoacyl groups > 2.3.1.169  CO-methylating acetyl-CoA synthase

This ortholog is acetyl-CoA synthase.
KEGG ortholog K14138
Symbol: acsB
EC: 2.3.1.169

## Cross-references
COG: COG1152 COG1614
GO: 0043884

## References
Doukov TI et al. A Ni-Fe-Cu center in a bifunctional carbon monoxide dehydrogenase/acetyl-CoA synthase. Science 298:567-72 (2002) doi:10.1126/science.1075843
